Trehalose degradation in Escherichia coli O81 (strain ED1a)

Class: Glycan degradation

Sub-pathway: D-glucose from alpha,alpha-trehalose
Step 1 of 1: Cytoplasmic trehalase, gene treF (ECED1_4197), UniProt B7N1V9, EC 3.2.1.28
  alpha,alpha-trehalose + H2O = alpha-D-glucose + beta-D-glucose [RHEA:32675]
  Location: Cytoplasm
  Evidence for the pathway: by sequence model
